MNXR180411: Lumped Palmitate (16:0) Synthesis

Reaction: 8 acetyl-CoA (MNXM1104266) + 7 ATP (MNXM3) + 14 NADPH (MNXM738702) = 7 ADP (MNXM40333) + d (MNXM507442) + 14 NADP(+) (MNXM5) + 8 CoA (MNXM727276) + 7 phosphate (MNXM9) + 6 H2O (WATER)
Not balanced or not checked.
Compounds:
- acetyl-CoA (MNXM1104266; chebi:57288), C23H34N7O17P3S, charge -4, SMILES CC(=O)SCCNC(=O)CCNC(=O)[C@H](O)C(C)(C)COP(=O)([O-])OP(=O)([O-])OC[C@H]1O[C@@H](N2C=NC3=C2N=CN=C3N)[C@H](O)[C@@H]1OP(=O)([O-])[O-]
- ATP (MNXM3; chebi:30616), C10H12N5O13P3, charge -4, SMILES NC1=NC=NC2=C1N=CN2[C@@H]1O[C@H](COP(=O)([O-])OP(=O)([O-])OP(=O)([O-])[O-])[C@@H](O)[C@H]1O
- NADPH (MNXM738702; chebi:57783), C21H26N7O17P3, charge -4, SMILES NC(=O)C1=CN([C@@H]2O[C@H](COP(=O)([O-])OP(=O)([O-])OC[C@H]3O[C@@H](N4C=NC5=C4N=CN=C5N)[C@H](OP(=O)([O-])[O-])[C@@H]3O)[C@@H](O)[C@H]2O)C=CC1
- ADP (MNXM40333; chebi:456216), C10H12N5O10P2, charge -3, SMILES NC1=NC=NC2=C1N=CN2[C@@H]1O[C@H](COP(=O)([O-])OP(=O)([O-])[O-])[C@@H](O)[C@H]1O
- d (MNXM507442; seedM:cpd29957)
- NADP(+) (MNXM5; chebi:58349), C21H25N7O17P3, charge -3, SMILES NC(=O)C1=CC=C[N+]([C@@H]2O[C@H](COP(=O)([O-])OP(=O)([O-])OC[C@H]3O[C@@H](N4C=NC5=C4N=CN=C5N)[C@H](OP(=O)([O-])[O-])[C@@H]3O)[C@@H](O)[C@H]2O)=C1
- CoA (MNXM727276; chebi:57287), C21H32N7O16P3S, charge -4, SMILES CC(C)(COP(=O)([O-])OP(=O)([O-])OC[C@H]1O[C@@H](N2C=NC3=C2N=CN=C3N)[C@H](O)[C@@H]1OP(=O)([O-])[O-])[C@@H](O)C(=O)NCCC(=O)NCCS
- phosphate (MNXM9; chebi:43474), HO4P, charge -2, SMILES [H]OP(=O)([O-])[O-]
- H2O (WATER; mnx:WATER), H2O, charge 0, SMILES [H]O[H]

The same reaction in each source database:
- ModelSEED rxn33899 (Lumped Palmitate (16:0) Synthesis; JM_Cre_181): 7 ATP + 14 NADPH + 8 Acetyl-CoA + 14 H+ = 6 H2O + 14 NADP + 7 ADP + 7 Phosphate + 8 CoA + d
